A KEGG ortholog group

Pathways:
* Calcium signaling pathway (map04020)
* cGMP-PKG signaling pathway (map04022)
* cAMP signaling pathway (map04024)
* Neuroactive ligand-receptor interaction (map04080)
* Hormone signaling (map04081)
* Neuroactive ligand signaling (map04082)
* Adrenergic signaling in cardiomyocytes (map04261)
* Gap junction (map04540)
* map04900 (map04900)
* Regulation of lipolysis in adipocytes (map04923)
* Renin secretion (map04924)
* Salivary secretion (map04970)
* Chemical carcinogenesis - receptor activation (map05207)
* Dilated cardiomyopathy (map05414)

Diseases:
* Familial natural short sleep (H02849)

Functional classification:
* KEGG Orthology (KO) > Brite Hierarchies > Protein families: signaling and cellular processes > G protein-coupled receptors
* G protein-coupled receptors > Rhodopsin family > Biogenic amine > Adrenaline

Name of this ortholog: adrenergic receptor beta-1
KEGG ortholog K04141
Symbol: ADRB1

Genes in model organisms:
* Homo sapiens (human): ADRB1
* Mus musculus (house mouse): Adrb1
* Rattus norvegicus (rat): Adrb1
* Danio rerio (zebrafish): adrb1

Cross-references:
* GO: 0004940
* TC: 9.A.14.3.11

References:
* Frielle T et al. Cloning of the cDNA for the human beta 1-adrenergic receptor. Proc Natl Acad Sci U S A 84:7920-4 (1987) PMID:2825170
* Pak Y et al. Direct binding of the beta1 adrenergic receptor to the cyclic AMP-dependent guanine nucleotide exchange factor CNrasGEF leads to Ras activation. Mol Cell Biol 22:7942-52 (2002) doi:10.1128/MCB.22.22.7942-7952.2002
